Cbx3-Csnk1e-Cry1-Hdac1-Kap1-Per2-Suv39h1-Suv39h2-Trim28 complex
Organism: Mus musculus
Source: CORUM 5.0

Subunits:
- Cbx3
- Cry1
- Csnk1e
- Hdac1
- Per2
- Suv39h1
- Suv39h2
- Trim28